Organism: Mus musculus
Source: CORUM 5.0

Subunits:
1. Ccp110
2. Cep290
3. Rab8a

Complex: Ccp110-Cep290-Rab8a complex